Reaction: methane [side 1] = methane [side 2]
Mass and charge balanced. Transport between compartments.
Compounds:
- methane (MNXM739586; chebi:16183), CH4, charge 0, SMILES [H]C([H])([H])[H]

The same reaction in each source database:
- BiGG: Methane [cytosol] = Methane [extracellular]
- BiGG: Methane [periplasm] = Methane [cytosol]
- BiGG: Methane [periplasm] = Methane [extracellular]
- BiGG: Methane [model boundary] = Methane [extracellular]
- MetaCyc: methane [inside] => methane [outside]
- ModelSEED: Methane [outside] = Methane [inside]
- ModelSEED: Methane [inside] = Methane [outside]
- VMH: Methane [cytosol] => Methane [extracellular]

Names: Methane Transport(periplasm); Methane Transport(extracellular via diffusion); EX ch4 LPAREN e RPAREN; Methane Transport; CH4t; Transport of methane; Transport of methane, mitochondrial; U113

Source identifiers: BiGG CH4t, BiGG CH4t2pp, BiGG CH4tex, BiGG EX_ch4_e, MetaCyc TRANS-RXN0-526, ModelSEED rxn10471, ModelSEED rxn13109, VMH CH4t
MetaNetX MNXR153183
